Organism: Homo sapiens
Source: DisGeNet, disease

Members (2):
1. MRE11, PCNA

Category: ATAXIA-TELANGIECTASIA-LIKE DISORDER